Arginine Biosynthesis

Functional roles, each with the reactions it catalyses.

Acetylornithine deacetylase (EC 3.5.1.16)
  rxn00469: H2O + N-Acetylornithine <=> Acetate + Ornithine
Ornithine carbamoyltransferase (EC 2.1.3.3)
  rxn01019: Ornithine + Carbamoylphosphate <=> Phosphate + H+ + Citrulline
Argininosuccinate synthase (EC 6.3.4.5)
  rxn01434: ATP + L-Aspartate + Citrulline <=> PPi + AMP + H+ + L-Argininosuccinate
Argininosuccinate lyase (EC 4.3.2.1)
  rxn00802: L-Argininosuccinate <=> L-Arginine + Fumarate
Acetylornithine aminotransferase (EC 2.6.1.11)
  rxn01637: 2-Oxoglutarate + N-Acetylornithine <=> L-Glutamate + 2-Acetamido-5-oxopentanoate
N-acetylglutamate synthase (EC 2.3.1.1)
  rxn00192: Acetyl-CoA + L-Glutamate <=> CoA + H+ + N-Acetyl-L-glutamate
Acetylglutamate kinase (EC 2.7.2.8)
  rxn01917: ATP + N-Acetyl-L-glutamate <=> ADP + n-acetylglutamyl-phosphate
N-acetyl-gamma-glutamyl-phosphate reductase (EC 1.2.1.38)
  rxn02465: NADP + Phosphate + 2-Acetamido-5-oxopentanoate <=> NADPH + H+ + n-acetylglutamyl-phosphate
Glutamate N-acetyltransferase (EC 2.3.1.35)
  rxn01636: L-Glutamate + N-Acetylornithine <=> Ornithine + N-Acetyl-L-glutamate

Class: Amino Acids and Derivatives > Arginine; urea cycle, polyamines